Organism: Homo sapiens

Regulation collected from pathway and interaction resources:
- HIF1A (Hypoxia-inducible factor 1-alpha) represses transcription of [this gene product] [TransmiR; PMID 23924028, 26183399]
- TP63 (Tumor protein 63) induces transcription of [this gene product] [TransmiR; PMID 22949650, 23239884]
- BHLHE40 (Class E basic helix-loop-helix protein 40) represses transcription of [this gene product] [TransmiR; PMID 26183399]
- BMP4 (Bone morphogenetic protein 4) induces transcription of [this gene product] [TransmiR; PMID 20621051]
- BRCA1 (Breast cancer type 1 susceptibility protein) regulates transcription of [this gene product] [TransmiR; PMID 22936386]
- DELEC1 (Deleted in esophageal cancer 1) represses transcription of [this gene product] [TransmiR; PMID 26183399]
- HES1 (Transcription factor HES-1) represses transcription of [this gene product] [TransmiR; PMID 24911147]
- PCGF2 (Polycomb group RING finger protein 2) induces transcription of [this gene product] [TransmiR; PMID 23474752]
- PKM (Pyruvate kinase PKM) represses transcription of [this gene product] [TransmiR; PMID 26183399]
- RELA (Transcription factor p65) induces transcription of [this gene product] [TransmiR; PMID 23856247]
- TGFB1 (Transforming growth factor beta-1 proprotein) represses transcription of [this gene product] [TransmiR; PMID 18698484]
- TP53 (Cellular tumor antigen p53) induces transcription of [this gene product] [TransmiR; PMID 27216701]
- TP73 (Tumor protein p73) induces transcription of [this gene product] [TransmiR; PMID 22871739]
- TWIST1 (Twist-related protein 1) represses transcription of [this gene product] [TransmiR; PMID 20473948]
- ZEB1 (Zinc finger E-box-binding homeobox 1) represses transcription of [this gene product] [TransmiR; PMID 25476932]

Target: hsa-miR-205-3p
Identifier: MIMAT0009197